Left side:
- L-erythro-biopterin: CHEBI:63931; formula C9H11N5O3, charge 0; SMILES C[C@H](O)[C@H](O)c1cnc2nc(N)[nH]c(=O)c2n1
- hnu [photon]: CHEBI:30212
- O2 [dioxygen]: CHEBI:15379; formula O2, charge 0; SMILES O=O
Right side:
- 2-amino-4-oxopteridine-6-carbaldehyde [6-formylpterin]: CHEBI:70981; formula C7H5N5O2, charge 0; SMILES Nc1nc2ncc(C=O)nc2c(=O)[nH]1
- acetaldehyde: CHEBI:15343; formula C2H4O, charge 0; SMILES CC=O
- H2O2 [hydrogen peroxide]: CHEBI:16240; formula H2O2, charge 0; SMILES OO
Reaction SMILES (left to right): C[C@H](O)[C@H](O)C1=NC2=C(N=C1)N=C(N)NC2=O.O=O>>[H]C(=O)C1=CN=C2/N=C(/N)NC(=O)C2=N1.[H]C(C)=O.[H]OO[H]
Status: approved, chemically balanced.

Literature: PMID:11944885, PMID:19161402

These participants make up RHEA:83011: L-erythro-biopterin + hnu + O2 = 2-amino-4-oxopteridine-6-carbaldehyde + acetaldehyde + H2O2
Comment: This reaction can occur spontaneously in the presence of UV light.
